MNXR122332: reaction in the MetaNetX namespace

Reaction: fagopyritol A2 + a D-galactoside = fagopyritol A3
Not balanced or not checked.
Compounds:
- fagopyritol A2 (MNXM727039; metacycM:CPD-8256), C18H32O16, charge 0, SMILES OC[C@H]1O[C@H](OC[C@H]2O[C@H](O[C@H]3[C@H](O)[C@@H](O)[C@@H](O)[C@H](O)[C@@H]3O)[C@H](O)[C@@H](O)[C@H]2O)[C@H](O)[C@@H](O)[C@H]1O
- a D-galactoside (MNXM737971; metacycM:Galactosides), C6H11O6*, charge 0, SMILES [*]OC1O[C@H](CO)[C@H](O)[C@H](O)[C@H]1O
- fagopyritol A3 (MNXM731780; metacycM:CPD-8258), C24H42O21, charge 0, SMILES OC[C@H]1O[C@H](OC[C@H]2O[C@H](OC[C@H]3O[C@H](O[C@H]4[C@H](O)[C@@H](O)[C@@H](O)[C@H](O)[C@@H]4O)[C@H](O)[C@@H](O)[C@H]3O)[C@H](O)[C@@H](O)[C@H]2O)[C@H](O)[C@@H](O)[C@H]1O

The same reaction in each source database:
- MetaCyc RXN-8440: fagopyritol A2 + a D-galactoside => fagopyritol A3
